Relations of Homo sapiens PRAP1 in Comparative Toxicogenomics Database, through Pathway Commons
Pathway Commons computed the links between genes from records about chemicals. Many just mean that two genes share a chemical or a treatment in the cited papers.

PRAP1 is affected by 2,2',4,4',5,5'-hexachlorobiphenyl [PMID 23146750]; 2,3,7,8-tetrachlorodibenzodioxine [PMID 20106945]; 4,4'-sulfonyldiphenol [PMID 31601247]; CGP 52608 [PMID 28238834]; Resveratrol [PMID 23557933]; aflatoxin B1 [PMID 20106945, 21632981, 27153756]; benzo[a]pyrene [PMID 20106945, 21632981, 27901495, 30157460]; cisplatin [PMID 27392435]; cyclosporin A [PMID 27989131]; fulvestrant [PMID 31601247]; quercetin [PMID 21632981]; sodium arsenite [PMID 29301061]; tris(2-butoxyethyl) phosphate [PMID 29024780]; valproic acid [PMID 25979313, 29154799].
PRAP1 is in a complex with RORA.